A KEGG ortholog group

## Functional classification
  KEGG Orthology (KO) > Not Included in Pathway or Brite > Unclassified: metabolism > Enzymes with EC numbers
  Enzymes > 1. Oxidoreductases > 1.6  Acting on NADH or NADPH > 1.6.3  With oxygen as acceptor > 1.6.3.4  this ortholog

Name of this ortholog: NADH oxidase (H2O-forming)
KEGG ortholog K17869
Symbol: nox2
EC: 1.6.3.4

## Cross-references
  COG: COG0446

## References
  Zhang YW et al. Cloning and characterization of a thermostable H2O-forming NADH oxidase from Lactobacillus rhamnosus. Enzyme Microb Technol 50:255-62 (2012) PMID:22418266
